RARB
Type: protein
Organism: Homo sapiens
Identifier: P10826
Protein name: Retinoic acid receptor beta

Targets:
RARB up-regulates RXRA by binding. PMID 1310351
RARB up-regulates RXRB by binding. PMID 1310351
RARB up-regulates THR (protein family) by binding. PMID 15650024
RARB up-regulates the activity of THR (protein family) by binding. PMID 15650024
RARB up-regulates THRA by binding. PMID 15650024
RARB increases the expression of OXT by transcriptional regulation (indirect). PMID 6153132